AGT
Organism: Homo sapiens
Source: CellChatDB complex, pathway

Members (4):
AGT, AGTR1, AGTR2, MAS1